GPR108's role in regulating TLR7 signaling in psoriasis
GPR108 Negatively Regulates TLR7 Signaling in Imiquimod‐Induced Psoriasiform Dermatitis. Wenwen Wang, et al. Immun Inflamm Dis. 2026 Feb;14(2). PMC12902182, F7

Schematic of GPR108's role in regulating TLR7 signaling in psoriasis. In an IMQ‐induced psoriasis‐like skin lesion model, the TLR7/MyD88/NF‐κB signaling pathway is activated in skin keratinocytes and macrophages. This activation leads to increased pro‐inflammatory cytokines, which in turn cause abnormal keratinocyte proliferation and differentiation, thereby exacerbating skin inflammation. GPR108 acts as a potential inhibitor of TLR7 signaling by competing with MyD88 for binding to TLR7. This competition inhibits the nuclear translocation of downstream NF‐κB, thus suppressing inflammation. Consequently, GPR108 deficiency enhances the activation of the TLR7/MyD88/NF‐κB signaling pathway and promotes psoriasis

Text mining of the figure suggests these Homo sapiens genes: GPR108, TLR7, MYD88, IL6
Text mining of the figure suggests these Mus musculus genes: Gpr108, Tlr7, Myd88, Il6
